Possible Homo sapiens genes, matched automatically to the figure's text: TGFBR2, SMAD4, SMAD2, SMAD3, SUFU, GRK2, SMO, GLA, EGFR, PDGFRA

Caption: Basic components and rough characteristics of each indicated signaling pathway in relation to primary cilia. (A) TGFbeta receptors accumulate in the primary cilia, and ligand binding to the TGFBR2 faciliates recruitment of TGFBR1 to form the heterodimeric receptor complex. Subsequent phosphorylation and activation of the receptor leads to downstream activation of the SMAD family of transcription factors by active receptor transport and aggregation in endosomal vesicles for downstream signal enhancement. (B) Mammalian Hedgehog signaling is tightly linked to the primary cilia. In the absence of signal, the pathway is maintained inactive or in a repressive state through the inhibitory action of Patched on Smoothened, and through the proteolytic cleavage or SUFU-mediated stabilization of GLI family of transcription factors. Upon activation by Hedgehog pathway ligands (Sonic Hedgehog, Indian Hedgehog or Desert Hedgehog) the inhibitory activity of PTC on SMO is abrogated and SMO can, with the help of beta-arresin and kinesin 3, translocate to the primary cilia. Active SMO then facilitates dissociation of GLI from its regulator SUFU leading to activation of GLI and GLI-A-induced transcription of HH pathway response genes in the nucleus. (C) The primary cilia-associated G-protein-coupled receptors are transported to the primary cilia assisted by e.g., beta-arrestin. Ligand stimulation leads to receptor activation and activation of downstream signaling depending on the receptor's coupling to various types of G-proteins. Ligand-induced shedding of G- proteins in ectosomes from the primary cilia denotes an additional level of regulation or suppression of G-protein signaling. (D) Receptor tyrosine kinase pathways are also associated with the primary cilia. For example, IGF, EGF, and PDGF utilize primary cilia for signaling. Ligand binding results in downstream activation of specific kinase cascade activations leading to activation of transcription factors and intracellular effectors that participate in the regulation of various cellular processes. Redrawn using information from the following: Ruel and Thérond (), Ishikawa and Marshall (), Christensen et al. (), Hilgendorf et al. (), Bangs and Anderson (), Christensen et al. (), and Anvarian et al. (). BBsome, Bardet-Biedl syndrome protein complex; IFT, intraflagellar transport; PTC, patched; SMO, smoothened; SUFU, suppressor of fused homolog; GLI-FL, glioma-associated oncogene (zinc finger protein GLI) full-length; GLI-A, activated form of GLI; GLI-R, repressor form of GLI; CK1, casein kinase 1; PKA, protein kinase A; GSK3b, glycogen synthase kinase 3 beta; HH, hedgehog; GPRK2, G-protein- coupled receptor kinase 2; ARRB, beta-arrestin; KIF, kinesin superfamily protein; TGFB, transforming growth factor beta; TGFBR, TGFB receptor; SMAD, family of transcription factors homologous to C. elegans SMA and MAD families; ERK, extracellular signal-regulated kinase; MEK, mitogen-activated protein kinase kinase; IGFR, insulin-like growth factor receptor; EGFR, epidermal growth factor receptor; PDGFRA, platelet-derived growth factor receptor alpha; IRS, insulin receptor substrate; PI3K, phosphoinositide 3-kinase; PLC, phospholipase C; AKT, protein kinase B; RSK, ribosomal protein S6 kinase; GPCR, G-protein-coupled receptor; AC, adenylate cyclase; cAMP, cyclic adenosine monophosphate; CREB, cAMP-responsive element-binding protein; EPAC, rap guanine nucleotide exchange factor, exchange protein directly activated by cAMP; G alpha s, G-protein alpha subunit, stimulatory; G alpha i, G-protein alpha subunit, inhibitory; Gbeta, gamma, G-protein beta and gamma subunits, respectively; RTK, receptor tyrosine kinase.
Paper: Primary Ciliary Signaling in the Skin—Contribution to Wound Healing and Scarring. Mayu Hosio, et al. Front Cell Dev Biol. 2020;8:578384. PMC7691485, Figure 3
Pathway figure: Basic components and rough characteristics of each indicated signaling pathway in relation to primary cilia
